Candidate Homo sapiens genes, from OCR of the figure and alias matching: PPARA, PPARD, PPARG, PDCD1, RPL17, CD274, TNF

Caption: KEGG pathway enrichment and protein-protein network of human MAFLD DEGs. (a) Top 5 enriched pathways with significant FDR score and (b) protein-protein network illustrating PPARs signaling genes as red and liver-expressed genes as blue nodes.
Paper: Noncoding RNAs Associated with PPARs in Etiology of MAFLD as a Novel Approach for Therapeutics Targets. Fatemeh Kazeminasab, et al. PPAR Res. 2022;2022:6161694. PMC9509273, F2
Pathway figure: Noncoding RNAs Associated with PPARs in Etiology of MAFLD as a Novel Approach for Therapeutics Targets
